Pathway figure: Mechanisms underlying endosulfan-induced autophagy and apoptosis
Paper: Mechanistic Interplay Between Autophagy and Apoptotic Signaling in Endosulfan-Induced Dopaminergic Neurotoxicity: Relevance to the Adverse Outcome Pathway in Pesticide Neurotoxicity. Chunjuan Song, et al. Toxicol Sci. 2019 Jun;169(2):333-352. PMC6681683, F10

Caption: Schematic representation of mechanisms underlying endosulfan-induced autophagy and apoptosis. Exposure to the environmental neurotoxicant endosulfan instantly induces autophagic processes as an early response, followed by apoptotic cell death after prolonged treatment via activation of caspases and the mitochondrion-dependent pathway. Caspase-2, as an initial caspase, is a key upstream factor mediating endosulfan-induced cell apoptosis. Caspase-2 activates the executioner caspase-3. We clearly demonstrate that autophagy is a protective process that retards endosulfan-mediated cell death. Interestingly, we also provide evidence to show that Beclin-1 can be cleaved by caspases during endosulfan-induced cell apoptosis, suggesting a potentially important role of Beclin-1 in dopaminergic neuronal cell death. The autophagic response assumes a protective role against endosulfan-mediated neurotoxicity and dopaminergic neuronal cell death. We also show that endosulfan-induced apoptosis is caspase-dependent with caspase-2, as the initiator caspase, acting upstream of the mitochondria pathway, being of central importance. We also suggest a potentially essential role of Beclin-1 cleavage in endosulfan-induced neuronal cell loss.
